Reaction: Phosphatidylglycerol (1-(11Z)-octadecenoyl,2-hexadecanoyl, 18:1(11Z)/16:0) [side 1] + H(+) [side 2] + ADP [side 2] + phosphate [side 2] = Phosphatidylglycerol (1-(11Z)-octadecenoyl,2-hexadecanoyl, 18:1(11Z)/16:0) [side 2] + ATP [side 2] + H2O [side 2]
Mass and charge balanced. Transport between compartments.
Compounds:
- Phosphatidylglycerol (1-(11Z)-octadecenoyl,2-hexadecanoyl, 18:1(11Z)/16:0) (MNXM146304; biggM:pg18111Z160)
- H(+) (MNXM1; mnx:PROTON), H, charge 1, SMILES [H+]
- ADP (MNXM40333; chebi:456216), C10H12N5O10P2, charge -3, SMILES NC1=NC=NC2=C1N=CN2[C@@H]1O[C@H](COP(=O)([O-])OP(=O)([O-])[O-])[C@@H](O)[C@H]1O
- phosphate (MNXM9; chebi:43474), HO4P, charge -2, SMILES [H]OP(=O)([O-])[O-]
- ATP (MNXM3; chebi:30616), C10H12N5O13P3, charge -4, SMILES NC1=NC=NC2=C1N=CN2[C@@H]1O[C@H](COP(=O)([O-])OP(=O)([O-])OP(=O)([O-])[O-])[C@@H](O)[C@H]1O
- H2O (WATER; mnx:WATER), H2O, charge 0, SMILES [H]O[H]

The same reaction in each source database:
- BiGG: ADP C10H12N5O10P2 [cytosol] + H+ [cytosol] + Phosphate [cytosol] + Phosphatidylglycerol (1-(11Z)-octadecenoyl,2-hexadecanoyl, 18:1(11Z)/16:0) [extracellular] = ATP C10H12N5O13P3 [cytosol] + H2O H2O [cytosol] + Phosphatidylglycerol (1-(11Z)-octadecenoyl,2-hexadecanoyl, 18:1(11Z)/16:0) [cytosol]
- ModelSEED: H2O [inside] + ATP [inside] + Phosphatidylglycerol (1-(11Z)-octadecenoyl,2-hexadecanoyl, 18:1(11Z)/16:0) [inside] = ADP [inside] + Phosphate [inside] + H+ [inside] + Phosphatidylglycerol (1-(11Z)-octadecenoyl,2-hexadecanoyl, 18:1(11Z)/16:0) [outside]

Names: Aminophospholipid translocase (pg18111Z160), extracellular; Aminophospholipid translocase (pg18111Z160); R_PG18111Z160t

Source identifiers: BiGG PG18111Z160t, ModelSEED rxn34442
MetaNetX MNXR102522
